Long-Chain-Carboxylates (cpd27422) in ModelSEED biochemistry

formula CHO2R, charge 0; SMILES *C(=O)O

MetaCyc Long-Chain-Carboxylates

Formed in:
- H2O + CPD-198 <=> L-Glutamate + Long-Chain-Carboxylates (rxn18163, EC 3.5.1.55)
- H2O + CPD-571 <=> Aminoethanol + Long-Chain-Carboxylates (rxn18164, EC 3.5.1.60)
- 1-ACYL-GLYCERONE-3-PHOSPHATE + Long-chain-alcohols <=> H+ + 1-alkyl-glycerone 3-phosphate + Long-Chain-Carboxylates (rxn19138, EC 2.5.1.26)
- H2O + 2 NAD + Long-chain-alcohols <=> 2 NADH + 3 H+ + Long-Chain-Carboxylates (rxn20051, EC 1.1.1.192)
- H2O + NAD + Long-Chain-Aldehydes <=> NADH + 2 H+ + Long-Chain-Carboxylates (rxn20053, EC 1.2.1.48)
- H2O + Wax-Esters <=> H+ + Long-Chain-Carboxylates + Long-chain-alcohols (rxn27444, EC 3.1.1.50)